The Urea Transporter (UT) Family (TC 1.A.28)

Transporter Classification Database family. Class 1: Channels/Pores; subclass 1.A: α-Type Channels. Superfamily: Urea Transporter/Na+ Exporter (UT/RnfD/NqrB) Superfamily. 9 transport systems.

1.A.28.1.1  Kidney vasopressin regulated urea transporter, UT-A2 (splice variant of UT-A1)Animals UT-A2 of Rattus norvegicus
Substrates: urea
Protein: Slc14a2 (Q62668) - Urea transporter 2 - Rattus norvegicus (Rat) - 20 TMS - Apical cell membrane / Multi-pass membrane protein
PMIDs: 7657826, 8958221, 10215321, 11181411, 16959825, 16641100, 17702749
Pfam: PF03253

1.A.28.1.2  Frog urinary bladder ADH-regulated urea transporter
Example: Urea transporter of Rana esculenta (O57609) [Animals]
Substrates: urea
Protein: O57609 - ADH-regulated urea transporter - Rana esculenta (Edible frog) - 10 TMS - Apical cell membrane / Multi-pass membrane protein
Pfam: PF03253

1.A.28.1.3  Kidney urea transporter, UT-A1, of 414aas and 11 TMSs in a 5 + 5 + 1 TMS arrangement. It mediates transepithelial urea transport in the inner medullary collecting duct for urinary concentration. Interacts with the C-terminus of Snapin (O95295) and SNARE-associated protein) (Mistry et al., 2007). Also transports formamide, acetamide, methylurea, methylformamide, ammonium carbamate, and acrylamide, and possibly dimethylurea and thiourea as well (Zhao et al., 2007). Mutation of the N-linked glycosylation sites reduces urea flux by reducing the UT-A1 half-life and decreasing its accumulation in the apical plasma membrane. The related erythrocyte urea transporter, UTB (UT-B; TC# 1.A.28.1.5) has been reviewed (Bagnasco, 2006). Mutation of the N-linked glycosylation sites reduces urea flux by reducing the UT-A1 half-life and decreasing its accumulation in the apical plasma membrane (Chen et al. 2006). In vivo, inner medullary collecting duct cells may thus regulate urea uptake by altering UT-A1 glycosylation in response to AVP stimulation.
Example: UT-A1 of Rattus norvegicus [Animals]
Substrates: bethanechol, urea, N-methyl urea, N,N'-dimethylurea, thiourea, formamide, N-methylformamide, acrylamide, acetamide
Protein: Slc14a1 (P70633) - Urea transporter 1 - Rattus norvegicus (Rat) - 11 TMS - Peroxisome membrane / Multi-pass membrane protein
PMIDs: 8982255
Pfam: PF03253

1.A.28.1.4  THe urea transporter channel protein of 337 aas and 11 TMSs in an apparent 6 + 5 TMS arrangement. The 3-d structure (2.3 Å resolution) is available (Levin et al., 2009). Urea binding and flux as well as dimethylurea (DMU) transport have been modeled (Zhang et al. 2017).
Example: Urea channel of Desulfovibrio vulgaris (A1VEP3) [Bacteria]
Substrates: urea, N,N'-dimethylurea
Protein: A1VEP3 - Urea transporter - Desulfovibrio vulgaris subsp. vulgaris (strain DP4) - 11 TMS - Endoplasmic reticulum membrane / Multi-pass membrane protein
Structures: 3k3f, 3m6e
Pfam: PF03253

1.A.28.1.5  Urea transporter 1 or UT-B1 (Kidd Blood Group Antigen; Solute carrier family 14 member 1; Urea transporter of the erythrocyte) (Bagnasco 2006). A phenylphthalazine compound, PU1424, is a potent UT-B inhibitor, inhibiting human and mouse UT-B-mediated urea transport with IC50 values of 0.02 and 0.69 mumol/L, respectively, and exerted 100% UT-B inhibition at high concentrations (Ran et al. 2016). Another potent inhibitor is the thienopyridine, CB-20 (5-ethyl-2-methyl-3-amino-6-methylthieno[2,3-b]pyridine-2,5-dicarboxylate) (Li et al. 2019). UT-B catalyzes transmembrane water transport which can be ued as a reporter system (Schilling et al. 2016). Knocking out both UT1 and UT2 increases urine output 3.5-fold and lowers urine osmolarity (Jiang et al. 2016). The double knockout also lowered blood pressure and promoted maturation of the male reproductive system. Thus, functional deficiency of all UTs causes a urea-selective urine-concentrating defect with few physiological abnormalities in extrarenal organs (Jiang et al. 2016). UT-B may be related to the occurrence of melanoma and play a role in tumor development (Liu et al. 2018).
Example: SLC14A1 of Homo sapiens [Animals]
Substrates: water, urea
Protein: SLC14A1 (Q13336) - Urea transporter 1 - Homo sapiens (Human) - 11 TMS - Membrane / Multi-pass membrane protein
Structures: 6QD5
PMIDs: 7989337, 8573795, 9215669, 10514515, 14702039, 15489334, 18028269, 10942407, 10644814, 18980618
Pfam: PF03253

1.A.28.1.6  Urea transporter 2, UT2, HUT2 or UTB (Solute carrier family 14 member 2) (Urea transporter, kidney). Knocking out both UT1 and UT2 increases urine output 3.5-fold and lowers urine osmolarity (Jiang et al. 2016). The double knockout also lowered blood pressure and promoted maturation of the male reproductive system. Thus, functional deficiency of all UTs causes a urea-selective urine-concentrating defect with few physiological abnormalities in extrarenal organs (Jiang et al. 2016). A potent inhibitor of both UT1 and UT2 is the thienopyridine, CB-20 (5-ethyl-2-methyl-3-amino-6-methylthieno[2,3-b]pyridine-2,5-dicarboxylate) (Li et al. 2019). UTB is downregulated in polycythemia vera hematopoietic stem and progenitor cell subpopulations (Tan and Meier-Abt 2021). Urea transporter B downregulates polyamines levels in melanoma B16 cells via p53 activation (Li et al. 2022). A urea transporter B inhibitor from Apium graveolens L. seeds has been identified (Chen et al. 2025).
Example: SLC14A2 of Homo sapiens [Animals]
Substrates: urea
Protein: SLC14A2 (Q15849) - Urea transporter 2 - Homo sapiens (Human) - 20 TMS - Apical cell membrane / Multi-pass membrane protein
PMIDs: 8647271, 11502588, 14702039, 16177791, 15489334, 17702749
Pfam: PF03253

1.A.28.1.7  Putative urea transporter of 306 aas and 9 or 10 TMSs
Example: UT of E. coli [Proteobacteria]
Substrates: urea
Protein: L5VDZ5 - Urea transporter - Escherichia coli J96 - 9 TMS

1.A.28.1.8  
Substrates: nitric acid
Protein: AIF84932.1

1.A.28.2.1  The dimeric urea transporter, Utp of 300 aas and 9 or probably 10 TMSs. Urea flux is saturable, could be inhibited by phloretin, and was not affected by pH (Raunser et al., 2009)
Example: Utp of Actinobacillus pleuropneumoniae [Bacteria]
Substrates: urea
Protein: DRF63_RS08890 (Q9S408) - Utp - Actinobacillus pleuropneumoniae (Haemophilus pleuropneumoniae) - 9 TMS - Cell membrane / Multi-pass membrane protein
PMIDs: 11157936
Pfam: PF03253